N-(15Z-tetracosenoyl)-sphing-4-enine (cpd40456) in ModelSEED biochemistry

formula C42H81NO3, charge 0; SMILES CCCCCCCC/C=C\CCCCCCCCCCCCCC(=O)N[C@@H](CO)[C@H](O)/C=C/CCCCCCCCCCCCC; InChIKey VJSBNBBOSZJDKB-KPEYJIHVSA-N

Synonyms: C24:1 Cer; Cer(d18:1/24:1(15Z)); Ceramide (d18:1/24:1(15Z)); N-(15-cis)-tetracosenoylsphingosine; N-(15Z-tetracosenoyl)ceramide; N-(15Z-tetracosenoyl)sphing-4-enine; N-nervonylsphingosine

ChEBI 74450

Formed in:
- Sphingoid + Nervonoyl-CoA <=> CoA + H+ + N-(15Z-tetracosenoyl)-sphing-4-enine (rxn50609)
- H2O + N-(15Z-tetracosenoyl)sphing-4-enine-1-phosphocholine => H+ + Phosphocholine + N-(15Z-tetracosenoyl)-sphing-4-enine (rxn52060)
- Cholesterol + beta-D-glucosyl-(1<->1')-N-(15Z-tetracosenoyl)-sphing-4-enine <=> Cholesteryl-beta-D-glucoside + N-(15Z-tetracosenoyl)-sphing-4-enine (rxn56896)
Consumed in:
- H2O + N-(15Z-tetracosenoyl)-sphing-4-enine <=> Sphingoid + Nervonic acid (rxn51355)